Pathway figure: Molecular cascade of the involvement of GluD2 or GluRD2 in cerebellar cell death
Paper: Lurcher Mouse as a Model of Cerebellar Syndromes. Nilpawan Roy Choudhury, et al. Cerebellum. 2025 Feb 28;24(2). PMC11868327, F3
Possible Homo sapiens genes, matched automatically to the figure's text: BAX, BID, ATG5, PC

Caption: Molecular cascade of the involvement of GluD2 or GluRδ2 in cerebellar cell death. Black arrows and texts represent pathways/molecules, respectively, proved to be directly involved in degeneration in Lurcher mice. Gray arrows and texts are used for pathways/molecules, respectively, involved in cell death mechanisms in general, but not being proved to be specifically enhanced in Lurcher mice. Because of their relation to components of the cascades that are modified in Lurchers, their direct or indirect role can be hypothesized.??– unknown signals and components of the signaling pathway.???– Hypothesis presented by many authors [70, 72, 76–78]
